Transcription factor: HOXD9 (homeobox D9)
Organism: Homo sapiens
Source: CollecTRI
Content: signed transcription factor to target gene interactions collected from curated and text-mined resources

Activated targets (1):
- HOXD9 (homeobox D9): ExTRI, TRRUST; PMID 7926763, 9324017

Targets with no sign in the literature, counted as activated by default (2):
- CDH1 (cadherin 1): ExTRI; PMID 7914699
- HOXC5 (homeobox C5): ExTRI; PMID 1346761
